MNXR169400: reaction in the MetaNetX namespace

Reaction: oxidized [electron-transfer flavoprotein] + (5E)-tetradecenoyl-CoA = reduced [electron-transfer flavoprotein] + (2E,5E)-tetradecadienoyl-CoA
Not balanced or not checked.
Compounds:
- oxidized [electron-transfer flavoprotein] (MNXM1090203; rheaG:10685)
- (5E)-tetradecenoyl-CoA (MNXM162604; chebi:131943), C35H56N7O17P3S, charge -4, SMILES CCCCCCCC/C=C/CCCC(=O)SCCNC(=O)CCNC(=O)[C@H](O)C(C)(C)COP(=O)([O-])OP(=O)([O-])OC[C@H]1O[C@@H](N2C=NC3=C2N=CN=C3N)[C@H](O)[C@@H]1OP(=O)([O-])[O-]
- reduced [electron-transfer flavoprotein] (MNXM1090204; rheaG:10686)
- (2E,5E)-tetradecadienoyl-CoA (MNXM163030; chebi:131944), C35H54N7O17P3S, charge -4, SMILES CCCCCCCC/C=C/C/C=C/C(=O)SCCNC(=O)CCNC(=O)[C@H](O)C(C)(C)COP(=O)([O-])OP(=O)([O-])OC[C@H]1O[C@@H](N2C=NC3=C2N=CN=C3N)[C@H](O)[C@@H]1OP(=O)([O-])[O-]

The same reaction in each source database:
- Rhea 49828: (5E)-tetradecenoyl-CoA + oxidized [electron-transfer flavoprotein] + H(+) = (2E,5E)-tetradecadienoyl-CoA + reduced [electron-transfer flavoprotein]
